Reaction: NAD+ + H2O + 3alpha,7alpha,12alpha-Trihydroxy-5beta-cholestan-26-al <-> NADH + H+ + 3alpha,7alpha,12alpha-Trihydroxy-5beta-cholestanoate (SABIO-RK)
Pathways: Primary bile acid biosynthesis
KEGG Reaction: R03506